Curated chemical-gene interactions, Comparative Toxicogenomics Database
Organism: Rattus norvegicus

The compound results in decreased activity of protein:
- Nat2 (PMID 18842621)

Interactions in context:
- CYP1A1 protein results in increased oxidation of the compound (PMID 2908851)
- CYP1A2 protein results in increased oxidation of the compound (PMID 2908851)
- CYP2B1 protein results in increased oxidation of the compound (PMID 2908851)
- the compound inhibits the reaction [NAT2 protein results in increased acetylation of 2-aminofluorene] (PMID 18842621)
- the compound inhibits the reaction [NAT2 protein results in increased acetylation of 2-hydroxyamino-1-methyl-6-phenylimidazo(4,5-b)pyridine] (PMID 18842621)
- the compound inhibits the reaction [NAT2 protein results in increased acetylation of 4-Aminobenzoic Acid] (PMID 18842621)
- the compound inhibits the reaction [NAT2 protein results in increased acetylation of the compound] (PMID 18842621)
- NAT2 protein results in increased acetylation of the compound (PMID 18842621)

Compound: 4-biphenylamine (MeSH C006757)
